# Phosphatidylinositol 4-kinase alpha (gene PI4KA, UniProt O02811, BMDBP01192)

Organism: Bos taurus
Type: enzyme
EC: 2.7.1.67
General function: Involved in 1-phosphatidylinositol 4-kinase activity
Specific function: Acts on phosphatidylinositol (PtdIns) in the first committed step in the production of the second messenger inositol-1,4,5,-trisphosphate.

## Associated metabolites
ADP